GPS1: pathway-derived functional interactions
Reactome functional interaction network. Organism: Homo sapiens.

GPS1 acts on [catalysis, same complex] CUL4A, CUL4B, DDB1, DDB2, ERCC8, RBX1.
GPS1 acts on [catalysis] ANKRD9, ASB1, ASB10, ASB11, ASB12, ASB13, ASB14, ASB15, ASB16, ASB17, ASB18, ASB2, ASB3, ASB4, ASB5, ASB6, ASB7, ASB8, ASB9, BTBD1, BTBD6, BTRC, CCDC22, CCNF, CISH, COMMD1, COP1, CUL1, CUL2, CUL3, CUL5, DCAF10, DCAF11, DCAF13, DCAF16, DCAF17, DCAF4, DCAF5, DCAF6, DCAF7, DCAF8, DCUN1D1, DDA1, DTL, ELOB, ELOC, FBXL12, FBXL13, FBXL14, FBXL15, FBXL16, FBXL18, FBXL19, FBXL20, FBXL21P, FBXL22, FBXL3, FBXL4, FBXL5, FBXL7, FBXL8, FBXO10, FBXO11, FBXO15, FBXO17, FBXO2, FBXO21, FBXO22, FBXO27, FBXO30, FBXO31, FBXO32, FBXO4, FBXO40, FBXO41, FBXO44, FBXO6, FBXO7, FBXO9, FBXW10, FBXW11, FBXW12, FBXW2, FBXW4, FBXW5, FBXW7, FBXW8, FBXW9, FEM1A, FEM1B, FEM1C, GAN, KBTBD13, KBTBD6, KBTBD7, KBTBD8, KCTD6, KCTD7, KEAP1, KLHL11, KLHL13, KLHL2, KLHL20, KLHL21, KLHL22, KLHL25, KLHL3, KLHL41, KLHL42, KLHL5, KLHL9, LMO7, LRR1, LRRC41, NEURL2, RBBP5, RBBP7, RNF7, SKP1, SKP2, SOCS2, SOCS3, SOCS5, SOCS6, SPSB1, SPSB2, SPSB3, SPSB4, TULP4, VHL, WDR5, WDTC1, WSB1, WSB2, ZBTB16.
GPS1 is acted on by [activation] ACTB, ACTL6A, ACTR5, ACTR8, INO80, INO80B, INO80C, INO80D, INO80E, MCRS1, NFRKB, RUVBL1, TFPT, YY1.
GPS1 is functionally linked, without direction, to [same complex, shared input] STON2, TOR1A.
GPS1 is functionally linked, without direction, to [same complex] COPS2, COPS3, COPS4, COPS5, COPS6, COPS7A, COPS7B, COPS8.
GPS1 is functionally linked, without direction, to [shared input] CCNH, CDK7, CETN2, ERCC2, ERCC3, ERCC6, GTF2H1, GTF2H2, GTF2H3, GTF2H4, GTF2H5, MNAT1, POLR2A, POLR2B, POLR2C, POLR2D, POLR2E, POLR2F, POLR2G, POLR2H, POLR2I, POLR2J, POLR2K, POLR2L, RAD23B, XPC.